# 5-hydroxytryptamine receptor 7
KEGG ortholog K04163
Symbol: HTR7

Pathways
  Ras signaling pathway (map04014)
  Calcium signaling pathway (map04020)
  Neuroactive ligand-receptor interaction (map04080)
  Neuroactive ligand signaling (map04082)
  Axon regeneration (map04361)
  Serotonergic synapse (map04726)

Functional classification
  KEGG Orthology (KO) > Brite Hierarchies > Protein families: signaling and cellular processes > G protein-coupled receptors
  G protein-coupled receptors > Rhodopsin family > Biogenic amine > Serotonin

Genes in model organisms
  Homo sapiens (human): HTR7
  Mus musculus (house mouse): Htr7
  Drosophila melanogaster (fruit fly): 5-HT7
  Caenorhabditis elegans (nematode): ser-7
  Rattus norvegicus (rat): Htr7
  Danio rerio (zebrafish): htr7, htr7a, htr7b, htr7c

Cross-references
  GO: 0004993

References
  Bard JA et al. Cloning of a novel human serotonin receptor (5-HT7) positively linked to adenylate cyclase. J Biol Chem 268:23422-6 (1993) PMID:8226867
